Pathway: putrescine biosynthesis via agmatine pathway
Organism: Neisseria meningitidis serogroup B (strain ATCC BAA-335 / MC58)

Class: Amine and polyamine biosynthesis

Sub-pathway: putrescine from agmatine
Step 1 of 1: Agmatinase, gene speB (NMB0469), UniProt P60654, EC 3.5.3.11
  agmatine + H2O = urea + putrescine [RHEA:13929]
  Cofactors: Mn(2+)
  Function: Catalyzes the formation of putrescine from agmatine.
  Evidence for the pathway: by sequence model
